Organisms with evidence: not recorded in this copy
Source: MetaCyc
The source copy stores no step order; order and directions below are inferred from shared metabolites.

Reactions in order:
1. 6-sulfo-D-quinovose + oxygen + FADH2 => 6-dehydro-D-glucopyranose + sulfite + H2O + FAD + 2 H+ (EC 1.14.14.181)
   enzyme: sulfoquinovose monooxygenase, gene not recorded
2. 6-dehydro-D-glucopyranose + NADPH + H+ => D-glucopyranose + NADP+ (EC 1.1.1.432)
   enzyme: 6-dehydroglucose reductase, gene not recorded

This is the pathway sulfoquinovose degradation IV

Identifier: PWY-8348
Pathway class: Sulfoquinovose Degradation
Expected taxonomic range: Betaproteobacteria; Alphaproteobacteria
